dihydroxy-vitamin D3
Rattus norvegicus, Comparative Toxicogenomics Database, MeSH C118756

Dihydroxy-vitamin D3 results in decreased expression of protein:
- Fkbp1a (PMID 15780950)

Interactions in context:
- dihydroxy-vitamin D3 inhibits the reaction [pirinixic acid promotes the reaction [Potassium Cyanide results in increased expression of UCP2 protein]] (PMID 18183618)
- dihydroxy-vitamin D3 inhibits the reaction [Potassium Cyanide results in increased expression of UCP2 protein] (PMID 18183618)

Effects on cell and tissue processes:
- [acetosulfame affects metabolic process] which results in decreased abundance of dihydroxy-vitamin D3, in Feces (PMID 35588986)
